Organism: Homo sapiens

Complexes listed under this subunit:
1. [this subunit] x2 [PDB; PDB:4edj]
2. HT_SC_Cluster201: NOA1, GORASP1, [this subunit] [Compleat]
3. GRASP55-GM45 Golgi stacking complex: BLZF1, [this subunit] [ComplexPortal; PMID 14755292, 16489344, 29225785]

Subunit: GORASP2